3'-UMP (cpd00989) in ModelSEED biochemistry

formula C9H11N2O9P, charge -2, mass 323.0; SMILES O=c1ccn([C@@H]2O[C@H](CO)[C@@H](OP(=O)([O-])[O-])[C@H]2O)c(=O)[nH]1; InChIKey FOGRQMPFHUHIGU-XVFCMESISA-L

Synonyms: 3'-O-phosphonatouridine; 3'-uridylate; 3'-uridylic acid; Uridine 3'-monophosphate; Uridine 3'-phosphate; uridine 3'-monophosphate

KEGG C01368; MetaCyc CPD-3724; ChEBI 60784; BiGG 3ump

Formed in:
- H2O + 2',3'-Cyclic UMP => H+ + 3'-UMP (rxn02522, EC 3.1.4.16)
- H+ [outside] + 3'-UMP [outside] <=> H+ [inside] + 3'-UMP [inside] (rxn05480)
- 3'-UMP [inside] <=> 3'-UMP [outside] (rxn08005)
Consumed in:
- H2O + 3'-UMP => Phosphate + Uridine (rxn01367, EC 3.1.3.6)